lochnericine (cpd38524) in ModelSEED biochemistry

formula C21H25N2O3, charge 1; SMILES CC[C@@]12CC(C(=O)OC)=C3Nc4ccccc4[C@@]34CC[NH+](C[C@@H]3O[C@@H]31)[C@@H]24; InChIKey AUVZFRDLRJQTQF-KXEYLTKFSA-O

Synonyms: 3-(methoxycarbonyl)-5alpha,6alpha,7alpha,12beta,19alpha-2,3-didehydro-6,7-epoxyaspidospermidin-9-ium

ChEBI 144374

Formed in:
- O2 + Tabersonine + reduced [NADPH--hemoprotein reductase] <=> H2O + H+ + lochnericine + oxidized [NADPH--hemoprotein reductase] (rxn54979)
Consumed in:
- O2 + lochnericine + reduced [NADPH--hemoprotein reductase] <=> H2O + H+ + horhammericine + oxidized [NADPH--hemoprotein reductase] (rxn54977)